The signaling cascade from PLD to HDM2
Phospholipase D stabilizes HDM2 through an mTORC2/SGK1 pathway. Donggon Lyo, et al. Biochem Biophys Res Commun. ;396(2):562-565. PMC3010228, Fig. 4

Schematic of the signaling cascade from PLD to HDM2.
